Triacylglycerol

SwissLipids class SLM:000000400.
Abbreviation: TAG | TG
Parent class: Triradylglycerols
Formula: C6H5O6R3
SMILES: [*]C(=O)OCC(COC([*])=O)OC([*])=O
ChEBI: CHEBI:17855
Subclasses: triacyl-sn-glycerol
Lipid structures in the class: 38513
PMIDs: 12682047, 16135509, 16150821, 21704635, 27247428, 29491250

H2O + Triacylglycerol => H+ + Diacylglycerol + Fatty acids (RHEA:12045), catalysed by PNPLA3 (Homo sapiens), PNPLA2 (Homo sapiens), PNPLA4 (Homo sapiens), TGL4 (Saccharomyces cerevisiae S288c), TGL3 (Saccharomyces cerevisiae S288c), PNPLA5 (Homo sapiens), ABHD2 (Homo sapiens), YPR147C (Saccharomyces cerevisiae S288c)
Proteins acting on it or on its members in Homo sapiens (Human): PNPLA3 (1-acylglycerol-3-phosphate O-acyltransferase PNPLA3), PNPLA2 (Patatin-like phospholipase domain-containing protein 2), PNPLA4 (Patatin-like phospholipase domain-containing protein 4), PNPLA5 (Patatin-like phospholipase domain-containing protein 5), ABHD2 (Monoacylglycerol lipase ABHD2)
Proteins acting on it or on its members in Saccharomyces cerevisiae (strain ATCC 204508 / S288c) (Baker's yeast): TGL4 (Triacylglycerol lipase 4), TGL3 (Triacylglycerol lipase 3), YPR147C (Lipid droplet-associated triacylglycerol lipase)